Possible Homo sapiens genes, matched automatically to the figure's text: CD28, SMAD4, TNF, CLOCK, RHO, NUDC, ALK, EIF2AK4, EML4, MMD, NODAL, AN, MECP2

Caption: (A–C) Pathway networks, including the most significant pathways for each comparison of high, medium (mid), and low CDC25A expression level tertiles for bone marrow datasets
Paper: Identification of a Novel miR-122-5p/CDC25A Axis and Potential Therapeutic Targets for Chronic Myeloid Leukemia. Serap Ozer Yaman, et al. Int J Mol Sci. 2025 Dec;26(23). PMC12692635, F7
Pathway figure: Identification of a Novel miR-122-5p/CDC25A Axis and Potential Therapeutic Targets for Chronic Myeloid Leukemia
